# Fibroblast: Arginine metabolism and collagen synthesis
Organism: Homo sapiens
SIGNOR pathway: SIGNOR-FibroARG

Arginine is a dibasic aminoacid whose metabolism is involved in several important processes, such as the synthesis of NO (nitric oxide), polyamines, and proline, all involved in collagen synthesis and proliferation. Arginase catalyzeS the hydrolysis of arginine to ornithine and urea. Ornithine serves as a substrate for ornithine decarboxylase (ODC), an important enzyme in the synthesis of polyamines. Polyamines are small molecules which regulate several processes, including cell proliferation.

Causal relations, from stimulus to outcome:
- OAT (Ornithine aminotransferase, mitochondrial) down-regulates the quantity of L-ornithine (small molecule) by chemical modification.
  Evidence (PMID 14617280; Homo sapiens): Arginase generates ornithine, an aminoacid that can be further metabolized to proline via ornithine aminotransferase and to polyamines via ornithine decarboxylase (ODC)
- OAT up-regulates the quantity of proline (small molecule) by chemical modification.
  Evidence (PMID 14617280; Homo sapiens): Arginase generates ornithine, an aminoacid that can be further metabolized to proline via ornithine aminotransferase and to polyamines via ornithine decarboxylase (ODC)
- ARG1 (Arginase-1) up-regulates the quantity of L-ornithine (small molecule) by chemical modification.
  Evidence (PMID 14617280; Homo sapiens): Arginase generates ornithine, an aminoacid that can be further metabolized to proline via ornithine aminotransferase and to polyamines via ornithine decarboxylase (ODC)
- ODC1 (Ornithine decarboxylase) up-regulates the quantity of spermine (small molecule) by chemical modification.
  Evidence (PMID 14617280; Homo sapiens): Arginase generates ornithine, an aminoacid that can be further metabolized to proline via ornithine aminotransferase and to polyamines via ornithine decarboxylase (ODC)
- ODC1 up-regulates the quantity of putrescine (small molecule) by chemical modification.
  Evidence (PMID 14617280; Homo sapiens): Arginase generates ornithine, an aminoacid that can be further metabolized to proline via ornithine aminotransferase and to polyamines via ornithine decarboxylase (ODC)
- ODC1 up-regulates the quantity of spermidine (small molecule) by chemical modification.
  Evidence (PMID 14617280; Homo sapiens): Arginase generates ornithine, an aminoacid that can be further metabolized to proline via ornithine aminotransferase and to polyamines via ornithine decarboxylase (ODC)
- ODC1 down-regulates the quantity of L-ornithine (small molecule) by chemical modification.
  Evidence (PMID 14617280; Homo sapiens): Arginase generates ornithine, an aminoacid that can be further metabolized to proline via ornithine aminotransferase and to polyamines via ornithine decarboxylase (ODC)
- spermine (small molecule) up-regulates Proliferation (phenotype) (indirect).
  Evidence (PMID 14617280; Homo sapiens): Cell proliferation is highly dependent on the synthesis of polyamines, which are derived from arginine metabolism
- spermidine (small molecule) up-regulates Proliferation (phenotype) (indirect).
  Evidence (PMID 14617280; Homo sapiens): Cell proliferation is highly dependent on the synthesis of polyamines, which are derived from arginine metabolism
- putrescine (small molecule) up-regulates Proliferation (phenotype) (indirect).
  Evidence (PMID 14617280; Homo sapiens): Cell proliferation is highly dependent on the synthesis of polyamines, which are derived from arginine metabolism
- proline (small molecule) up-regulates ECM_synthesis (phenotype) (indirect).
  Evidence (PMID 25386178; Homo sapiens): Ornithine, via the enzyme OAT, is also a precursor amino acid for the synthesis of proline, which itself is essential for the synthesis of collagen.

Genes: ARG1, OAT, ODC1